3-deoxy-D-glycero-D-galacto-nonulopyranosonate 9-phosphate synthase
EC 2.5.1.132
Class: Transferases > Transferring alkyl or aryl groups, other than methyl groups > Transferring alkyl or aryl groups, other than methyl groups (only sub-subclass identified to date)
Systematic name: phosphoenolpyruvate:D-mannose-6-phosphate 1-(2-carboxy-2-oxoethyl)transferase
Also called: 3-deoxy-D-glycero-D-galacto-nononate 9-phosphate synthase; 2-keto-3-deoxy-D-glycero-D-galacto-9-phosphonononic acid synthase; Kdn 9-P synthase

Reaction
  phosphoenolpyruvate + D-mannose 6-phosphate + H2O = 3-deoxy-D-glycero-D-galacto-non-2-ulopyranosonate 9-phosphate + phosphate

Reactions in KEGG
  Phosphoenolpyruvate + D-Mannose 6-phosphate + H2O <=> 3-Deoxy-D-glycero-D-galacto-non-2-ulopyranosonate 9-phosphate + Orthophosphate (R11439)

Substrates
  phosphoenolpyruvate; D-mannose 6-phosphate; H2O

Products
  3-deoxy-D-glycero-D-galacto-non-2-ulopyranosonate 9-phosphate; phosphate

Pathways
  O-Antigen nucleotide sugar biosynthesis (map00541)
  Metabolic pathways (map01100)

Comment
  The enzyme participates in the biosynthesis of the sialic acid 3-deoxy-D-glycero-D-galacto-non-2-ulopyranosonate (Kdn). The human sialic acid synthase (EC 2.5.1.57) is also able to catalyse the reaction. Kdn is abundant in extracellular glycoconjugates of lower vertebrates such as fish and amphibians, but is also found in the capsular polysaccharides of bacteria that belong to the Bacteroides genus.

Orthologs
  sialic acid synthase (NANS, SAS, K05304): human NANS
  3-deoxy-D-glycero-D-galacto-nononate 9-phosphate synthase (K21279)

History
  EC 2.5.1.132 created 2016

References
  Angata T et al. Biosynthesis of KDN (2-keto-3-deoxy-D-glycero-D-galacto-nononic acid). Identification and characterization of a KDN-9-phosphate synthetase activity from trout testis. J Biol Chem 274:22949-56 (1999) PMID:10438460
  Lawrence SM et al. Cloning and expression of the human N-acetylneuraminic acid phosphate synthase gene with 2-keto-3-deoxy-D-glycero- D-galacto-nononic acid biosynthetic ability. J Biol Chem 275:17869-77 (2000) PMID:10749855
  Wang L et al. Human symbiont Bacteroides thetaiotaomicron synthesizes 2-keto-3-deoxy-D-glycero-D- galacto-nononic acid (KDN). Chem Biol 15:893-7 (2008) PMID:18804026
